Type: protein
Organism: Homo sapiens

Curated causal relations that act on it:
MTOR (Serine/threonine-protein kinase mTOR) up-regulates the activity of [this protein] by phosphorylation.
  Evidence (PMID 29736175; Homo sapiens): [this protein] can be activated by mTOR and promotes its binding to IGF2 mRNA of IGF2 thereby leading to diabetes mellitus [ xref , xref ]. In addition, phosphorylation of [this protein] in the linker region between RRM2 and KH1 by mTOR promotes its binding to the IGF leader 3 mRNA 5′-UTR, enhancing the initiation of IGF2 translation through eIF-4E- and 5′ cap-independent internal ribosomal entry [ xref ].

Regulated entity: IGF2BP2
Identifier: Q9Y6M1
Protein name: Insulin-like growth factor 2 mRNA-binding protein 2